Organism: Serratia proteamaculans 568
Source: RegPrecise 3
Regulator type: Transcription factor
Regulation mode: repressor
Size: 2 genes in 1 operons
Method: comparative genomics reconstruction; positions are relative to the first gene's start codon

Regulated operons:
- cscB-cscA. Sites: AAATGTTAACGTTAACTTTT at -114 (score 6.8); TAAAGTTAACGTTAACAATA at -50 (score 6.3). Genes: cscB (Spro_2083): Sucrose permease, major facilitator superfamily; cscA (Spro_2082): Sucrose-6-phosphate hydrolase (EC 3.2.1.26).

Regulon: CscR regulon
Biological process: Sucrose utilization
Effector: Sucrose
Regulator family: LacI
Regulator locus tag: Spro_2081
Regulog: CscR - Enterobacteriales
